Pathway figure: Anatomy, Pathophysiology, Molecular Mechanisms, and Clinical Management of Erectile Dysfunction in Patients Affected by Coronary Artery Disease: A Review
Paper: Anatomy, Pathophysiology, Molecular Mechanisms, and Clinical Management of Erectile Dysfunction in Patients Affected by Coronary Artery Disease: A Review. Giuseppe Sangiorgi, et al. Biomedicines. 2021 Apr;9(4):432. PMC8074129, F1
Text mining of the figure suggests these Homo sapiens genes: DYM, PDE5A, NT5C2, MTG1, NOS1

Caption: Pathways of penile erection: Dilation of cavernosal arteries and smooth muscle cells (SMCs) of cavernosal spaces is mediated by the nitric oxide (NO)–cyclic guanosine monophosphate (cGMP) pathway. NO is derived from nonadrenergic, noncholinergic nerves (nNOS, NOS type I), and the endothelium (eNOS or NOS type III) of cavernosal sinuses (both calcium2+/calmodulin-dependent isoforms). NO crosses plasma membranes to enter vascular smooth muscle cells (VSMCs) and promotes the synthesis and accumulation of cGMP, which induces a cascade reaction, leading to smooth muscle relaxation by reducing intracellular calcium level. NNOS = neuronal nitric oxide. ENOS = endothelial nitric oxide. See the text for details.
